Organism: Pseudomonas aeruginosa PAO1
Location: Unknown
General function: transport
Specific function: transporter activity

## Gene Ontology
Function: transporter activity
Process: transport

Protein: probable binding protein component of ABC maltose/mannitol transporter (PA2338); also called mtlE